MNXR180390: Phosphogluconate dehydrogenase (decarboxylating).

Reaction: CO2 (MNXM13) + NADPH (MNXM738702) + L-ribulose 5-phosphate (MNXM901) = NADP(+) (MNXM5) + 6-phospho-D-gluconate (MNXM734080)
Mass and charge balanced.
Compounds:
- CO2 (MNXM13; chebi:16526), CO2, charge 0, SMILES O=C=O
- NADPH (MNXM738702; chebi:57783), C21H26N7O17P3, charge -4, SMILES NC(=O)C1=CN([C@@H]2O[C@H](COP(=O)([O-])OP(=O)([O-])OC[C@H]3O[C@@H](N4C=NC5=C4N=CN=C5N)[C@H](OP(=O)([O-])[O-])[C@@H]3O)[C@@H](O)[C@H]2O)C=CC1
- L-ribulose 5-phosphate (MNXM901; chebi:58226), C5H9O8P, charge -2, SMILES O=C(CO)[C@@H](O)[C@@H](O)COP(=O)([O-])[O-]
- NADP(+) (MNXM5; chebi:58349), C21H25N7O17P3, charge -3, SMILES NC(=O)C1=CC=C[N+]([C@@H]2O[C@H](COP(=O)([O-])OP(=O)([O-])OC[C@H]3O[C@@H](N4C=NC5=C4N=CN=C5N)[C@H](OP(=O)([O-])[O-])[C@@H]3O)[C@@H](O)[C@H]2O)=C1
- 6-phospho-D-gluconate (MNXM734080; chebi:58759), C6H10O10P, charge -3, SMILES O=C([O-])[C@H](O)[C@@H](O)[C@H](O)[C@H](O)COP(=O)([O-])[O-]
EC numbers: 1.1.1.44 (phosphogluconate dehydrogenase (NADP(+)-dependent, decarboxylating))

The same reaction in each source database:
- ModelSEED rxn33859 (Phosphogluconate dehydrogenase (decarboxylating).; JM_Cre_72): NADP + 6-Phospho-D-gluconate = NADPH + CO2 + L-ribulose-5-phosphate
